# Epidermis, shoot

Organism: Solanum lycopersicum
Source: GreenCells
Tissue: shoot

Markers from single-cell data (mRNA) (1125):
- gene:Solyc12g005020.2
- gene:Solyc04g050490.4
- gene:Solyc03g121600.4
- gene:Solyc04g074080.3
- gene:Solyc06g064820.3
- gene:Solyc12g011010.2
- gene:Solyc02g080330.4
- gene:Solyc06g074260.4
- gene:Solyc06g069790.4
- gene:Solyc09g062970.1
- gene:Solyc09g097770.3
- gene:Solyc07g006300.4
- gene:Solyc09g097780.2
- gene:Solyc03g025320.4
- gene:Solyc07g055950.3
- gene:Solyc05g054190.4
- gene:Solyc11g006250.2
- gene:Solyc11g073260.2
- gene:Solyc06g084430.4
- gene:Solyc11g072860.2
- gene:Solyc06g075850.1
- gene:Solyc11g072840.1
- gene:Solyc01g007870.3
- gene:Solyc11g007930.1
- gene:Solyc06g005430.1
- gene:Solyc06g074780.1
- gene:Solyc06g074790.2
- gene:Solyc09g074300.1
- gene:Solyc05g054610.1
- gene:Solyc06g075930.1
- gene:Solyc06g075800.1
- gene:Solyc08g074620.3
- gene:Solyc12g056540.1
- gene:Solyc04g008820.3
- gene:Solyc01g005985.1
- gene:Solyc03g065250.4
- gene:Solyc01g011510.4
- gene:Solyc09g092720.3
- gene:Solyc10g075100.2
- gene:Solyc04g007530.3
- gene:Solyc08g068150.4
- gene:Solyc03g121180.4
- gene:Solyc06g062600.3
- gene:Solyc05g055400.4
- gene:Solyc09g014350.3
- gene:Solyc09g092270.3
- gene:Solyc08g008420.3
- gene:Solyc05g014150.4
- gene:Solyc09g010510.4
- gene:Solyc02g077710.1
- gene:Solyc08g007210.4
- gene:Solyc02g085870.3
- gene:Solyc03g006240.3
- gene:Solyc02g071920.3
- gene:Solyc07g006855.2
- gene:Solyc01g094700.4
- gene:Solyc11g010960.2
- gene:Solyc01g100760.2
- gene:Solyc08g075240.3
- gene:Solyc02g077330.3
- gene:Solyc03g111550.4
- gene:Solyc10g008830.2
- gene:Solyc05g013220.2
- gene:Solyc02g078850.1
- gene:Solyc11g065350.2
- gene:Solyc01g079240.3
- gene:Solyc02g030480.4
- gene:Solyc07g056040.3
- gene:Solyc01g100750.2
- gene:Solyc04g014370.4
- gene:Solyc01g087540.4
- gene:Solyc07g018240.1
- gene:Solyc02g067340.4
- gene:Solyc07g065980.3
- gene:Solyc01g109180.4
- gene:Solyc08g067260.4
- gene:Solyc03g119690.3
- gene:Solyc05g018510.3
- gene:Solyc03g019760.4
- gene:Solyc03g025850.3
- gene:Solyc05g054490.3
- gene:Solyc07g063130.4
- gene:Solyc05g008810.4
- gene:Solyc06g068800.3
- gene:Solyc09g092520.3
- gene:Solyc09g010380.3
- gene:Solyc07g062700.3
- gene:Solyc03g093360.3
- gene:Solyc02g088100.3
- gene:Solyc05g054315.1
- gene:Solyc03g005030.3
- gene:Solyc02g071610.3
- gene:Solyc02g093640.3
- gene:Solyc04g063350.3
- gene:Solyc09g018010.3
- gene:Solyc10g081720.2
- gene:Solyc09g091430.4
- gene:Solyc03g007050.3
- gene:Solyc04g077690.3
- gene:Solyc05g009470.4
- gene:Solyc06g062580.3
- gene:Solyc04g082140.3
- gene:Solyc02g076780.3
- gene:Solyc04g074310.4
- gene:Solyc12g056940.2
- gene:Solyc12g044600.3
- gene:Solyc04g071070.2
- gene:Solyc06g083480.4
- gene:Solyc10g005335.1
- gene:Solyc09g009580.4
- gene:Solyc09g011490.3
- gene:Solyc05g043330.3
- gene:Solyc10g005330.3
- gene:Solyc05g009660.4
- gene:Solyc04g024840.3
- gene:Solyc06g074390.3
- gene:Solyc08g076370.3
- gene:Solyc05g015490.4
- gene:Solyc02g080260.4
- gene:Solyc07g055740.1
- gene:Solyc01g104150.4
- gene:Solyc05g055990.4
- gene:Solyc08g008610.3
- gene:Solyc04g005860.3
- gene:Solyc04g072310.3
- gene:Solyc01g087780.2
- gene:Solyc02g088820.4
- gene:Solyc12g088650.2
- gene:Solyc12g008650.2
- gene:Solyc06g071560.3
- gene:Solyc02g085580.4
- gene:Solyc12g013800.3
- gene:Solyc07g049430.3
- gene:Solyc12g088220.2
- gene:Solyc07g006380.3
- gene:Solyc07g007755.1
- gene:Solyc06g083580.4
- gene:Solyc06g048600.3
- gene:Solyc11g072030.3
- gene:Solyc03g005820.3
- gene:Solyc09g009540.4
- gene:Solyc09g008320.4
- gene:Solyc12g098225.1
- gene:Solyc07g053970.3
- gene:Solyc07g005760.3
- gene:Solyc08g078460.3
- gene:Solyc01g104400.3
- gene:Solyc01g086920.3
- gene:Solyc09g084480.3
- gene:Solyc01g103590.4
- gene:Solyc11g011030.2
- gene:Solyc10g008520.3
- gene:Solyc11g013110.2
- gene:Solyc06g066340.4
- gene:Solyc05g012110.4
- gene:Solyc01g106360.3
- gene:Solyc01g056850.3
- gene:Solyc01g107180.3
- gene:Solyc09g082780.3
- gene:Solyc03g006490.3
- gene:Solyc01g095530.2
- gene:Solyc02g089080.2
- gene:Solyc10g086180.2
- gene:Solyc04g077440.4
- gene:Solyc02g080500.3
- gene:Solyc07g006280.3
- gene:Solyc12g006460.2
- gene:Solyc03g096840.4
- gene:Solyc11g066820.2
- gene:Solyc06g150137.1
- gene:Solyc10g083840.1
- gene:Solyc12g006470.2
- gene:Solyc11g012460.3
- gene:Solyc06g065100.3
- gene:Solyc11g069460.2
- gene:Solyc02g094400.4
- gene:Solyc04g072450.3
- gene:Solyc05g006050.3
- gene:Solyc01g095280.4
- gene:Solyc12g013900.3
- gene:Solyc07g052980.3
- gene:Solyc01g106910.4
- gene:Solyc04g054980.3
- gene:Solyc01g006400.4
- gene:Solyc07g054780.1
- gene:Solyc05g007020.4
- gene:Solyc04g007900.3
- gene:Solyc09g007920.4
- gene:Solyc10g078240.2
- gene:Solyc02g081070.4
- gene:Solyc08g061610.4
- gene:Solyc10g086570.3
- gene:Solyc02g080530.3
- gene:Solyc02g078150.4
- gene:Solyc03g026220.3
- gene:Solyc11g069270.2
- gene:Solyc02g089620.3
- gene:Solyc04g071650.4
- gene:Solyc02g077880.3
- gene:Solyc08g077440.3
- gene:Solyc05g056120.3
- gene:Solyc01g006450.4
- gene:Solyc01g107730.3
- gene:Solyc05g050740.3
- gene:Solyc10g054420.2
- gene:Solyc02g065170.3
- gene:Solyc08g008370.3
- gene:Solyc02g083835.1
- gene:Solyc10g081260.2
- gene:Solyc04g018110.1
- gene:Solyc04g007710.3
- gene:Solyc01g079580.3
- gene:Solyc07g007600.3
- gene:Solyc07g054760.1
- gene:Solyc11g010600.2
- gene:Solyc04g080850.3
- gene:Solyc06g083440.3
- gene:Solyc03g117360.4
- gene:Solyc12g088670.2
- gene:Solyc04g008650.4
- gene:Solyc07g052240.3
- gene:Solyc01g079880.3
- gene:Solyc05g009420.1
- gene:Solyc03g117590.3
- gene:Solyc03g118150.3
- gene:Solyc01g005440.4
- gene:Solyc02g031840.3
- gene:Solyc08g067030.3
- gene:Solyc02g083880.3
- gene:Solyc12g056580.2
- gene:Solyc05g009720.3
- gene:Solyc06g005940.3
- gene:Solyc08g060970.4
- gene:Solyc04g016260.3
- gene:Solyc03g082660.3
- gene:Solyc01g080020.2
- gene:Solyc11g009080.2
- gene:Solyc08g023440.3
- gene:Solyc02g079220.4
- gene:Solyc01g088660.3
- gene:Solyc01g099600.4
- gene:Solyc09g065540.3
- gene:Solyc05g015530.3
- gene:Solyc05g007490.3
- gene:Solyc12g089110.1
- gene:Solyc12g008560.1
- gene:Solyc01g108030.4
- gene:Solyc08g068290.3
- gene:Solyc03g063600.4
- gene:Solyc11g007690.3
- gene:Solyc03g082920.4
- gene:Solyc11g040120.3
- gene:Solyc01g079590.3
- gene:Solyc01g111560.3
- gene:Solyc09g098540.3
- gene:Solyc01g081010.4
- gene:Solyc06g063240.3
- gene:Solyc09g082710.3
- gene:Solyc01g099410.3
- gene:Solyc11g073250.2
- gene:Solyc04g011390.1
- gene:Solyc10g006560.4
- gene:Solyc11g066430.2
- gene:Solyc01g086820.4
- gene:Solyc12g005270.2
- gene:Solyc04g007890.3
- gene:Solyc09g010400.3
- gene:Solyc01g079110.4
- gene:Solyc09g083380.4
- gene:Solyc10g008910.1
- gene:Solyc01g074000.3
- gene:Solyc06g005420.1
- gene:Solyc06g075960.1
- gene:Solyc02g077480.1
- gene:Solyc01g080600.4
- gene:Solyc05g055440.1
- gene:Solyc06g075830.2
- gene:Solyc06g084020.4
- gene:Solyc11g007920.1
- gene:Solyc04g074580.1
- gene:Solyc02g082700.3
- gene:Solyc09g066100.3
- gene:Solyc08g078520.4
- gene:Solyc11g066160.1
- gene:Solyc03g071620.2
- gene:Solyc12g011455.1
- gene:Solyc06g072240.1
- gene:Solyc02g084240.3
- gene:Solyc11g065760.2
- gene:Solyc07g025380.3
- gene:Solyc03g005220.4
- gene:Solyc06g051320.3
- gene:Solyc02g063060.4
- gene:Solyc03g031760.4
- gene:Solyc06g072660.4
- gene:Solyc12g100330.2
- gene:Solyc05g051290.4
- gene:Solyc12g013510.1
- gene:Solyc01g007800.3
- gene:Solyc02g038690.1
- gene:Solyc03g115050.3
- gene:Solyc03g032130.4
- gene:Solyc05g051500.4
- gene:Solyc02g094160.1
- gene:Solyc05g023680.4
- gene:Solyc07g062100.4
- gene:Solyc04g012060.3
- gene:Solyc11g012130.2
- gene:Solyc06g084090.4
- gene:Solyc11g010230.2
- gene:Solyc01g103960.3
- gene:Solyc06g076660.3
- gene:Solyc06g007610.2
- gene:Solyc04g045630.3
- gene:Solyc09g065755.1
- gene:Solyc06g008210.4
- gene:Solyc12g098860.2
- gene:Solyc02g087980.3
- gene:Solyc09g083080.4
- gene:Solyc03g097490.4
- gene:Solyc05g008480.4
- gene:Solyc11g150146.1
- gene:Solyc05g009990.4
- gene:Solyc01g006100.4
- gene:Solyc02g086250.4
- gene:Solyc03g005460.4
- gene:Solyc10g008320.1
- gene:Solyc06g048460.2
- gene:Solyc09g009030.4
- gene:Solyc01g086690.2
- gene:Solyc12g099370.2
- gene:Solyc08g075090.4
- gene:Solyc09g090610.3
- gene:Solyc09g010060.3
- gene:Solyc02g090090.3
- gene:Solyc09g075130.3
- gene:Solyc07g008800.4
- gene:Solyc08g061500.3
- gene:Solyc10g150146.1
- gene:Solyc01g097970.4
- gene:Solyc06g084230.3
- gene:Solyc03g033390.3
- gene:Solyc05g054580.3
- gene:Solyc03g044300.3
- gene:Solyc11g071490.2
- gene:Solyc01g066840.3
- gene:Solyc11g069097.1
- gene:Solyc08g080960.4
- gene:Solyc11g066840.3
- gene:Solyc08g066870.4
- gene:Solyc03g093260.3
- gene:Solyc11g005340.3
- gene:Solyc06g011280.3
- gene:Solyc09g091180.3
- gene:Solyc11g042873.1
- gene:Solyc08g077990.3
- gene:Solyc11g068910.3
- gene:Solyc12g099330.2
- gene:Solyc06g083340.3
- gene:Solyc10g079510.3
- gene:Solyc10g084310.2
- gene:Solyc07g065490.3
- gene:Solyc08g042030.3
- gene:Solyc12g008490.2
- gene:Solyc04g063290.3
- gene:Solyc08g061955.1
- gene:Solyc06g072120.3
- gene:Solyc06g007910.4
- gene:Solyc06g005160.4
- gene:Solyc01g009447.1
- gene:Solyc10g078540.3
- gene:Solyc04g081145.1
- gene:Solyc11g030600.3
- gene:Solyc04g049140.4
- gene:Solyc07g008720.4
- gene:Solyc03g025270.3
- gene:Solyc06g073800.3
- gene:Solyc06g083870.3
- gene:Solyc07g065170.3
- gene:Solyc07g062430.3
- gene:Solyc05g012790.4
- gene:Solyc01g067390.4
- gene:Solyc08g062910.4
- gene:Solyc01g100570.4
- gene:Solyc06g072490.3
- gene:Solyc12g013750.2
- gene:Solyc03g078290.3
- gene:Solyc01g099670.3
- gene:Solyc10g005510.3
- gene:Solyc04g080873.1
- gene:Solyc10g084350.2
- gene:Solyc02g071530.2
- gene:Solyc10g009200.3
- gene:Solyc02g014770.3
- gene:Solyc01g006700.3
- gene:Solyc08g008590.4
- gene:Solyc06g065680.3
- gene:Solyc12g006480.2
- gene:Solyc01g107410.3
- gene:Solyc08g080470.3
- gene:Solyc07g007500.3
- gene:Solyc01g103570.3
- gene:Solyc01g079230.4
- gene:Solyc09g011420.3
- gene:Solyc09g007830.3
- gene:Solyc03g121580.3
- gene:Solyc08g081150.4
- gene:Solyc02g067310.4
- gene:Solyc10g079880.2
- gene:Solyc02g070570.4
- gene:Solyc12g056780.2
- gene:Solyc05g049950.3
- gene:Solyc06g060140.4
- gene:Solyc03g119130.3
- gene:Solyc05g051680.4
- gene:Solyc05g056310.3
- gene:Solyc04g054180.4
- gene:Solyc02g070780.4
- gene:Solyc04g077450.3
- gene:Solyc11g062190.2
- gene:Solyc06g069890.4
- gene:Solyc11g005370.2
- gene:Solyc08g074790.3
- gene:Solyc10g085550.3
- gene:Solyc09g091500.3
- gene:Solyc04g071660.3
- gene:Solyc03g096920.3
- gene:Solyc06g082090.4
- gene:Solyc07g006075.1
- gene:Solyc09g009900.4
- gene:Solyc07g053950.1
- gene:Solyc02g079415.1
- gene:Solyc08g080510.4
- gene:Solyc11g068510.2
- gene:Solyc01g008770.3
- gene:Solyc01g104640.3
- gene:Solyc02g080560.1
- gene:Solyc01g087120.3
- gene:Solyc11g072280.3
- gene:Solyc08g006530.4
- gene:Solyc02g079340.3
- gene:Solyc01g098380.4
- gene:Solyc01g098760.4
- gene:Solyc07g065270.1
- gene:Solyc01g008370.3
- gene:Solyc03g118800.3
- gene:Solyc04g016380.3
- gene:Solyc03g123530.4
- gene:Solyc06g071140.3
- gene:Solyc03g083390.4
- gene:Solyc03g095840.3
- gene:Solyc01g098160.3
- gene:Solyc01g097640.3
- gene:Solyc01g098100.2
- gene:Solyc03g114070.3
- gene:Solyc02g093300.3
- gene:Solyc11g008090.2
- gene:Solyc04g050570.3
- gene:Solyc02g089350.3
- gene:Solyc04g071610.4
- gene:Solyc11g008630.3
- gene:Solyc10g081490.2
- gene:Solyc01g105387.1
- gene:Solyc05g007710.3
- gene:Solyc04g016330.3
- gene:Solyc06g005980.4
- gene:Solyc02g084680.3
- gene:Solyc01g088400.4
- gene:Solyc09g008810.3
- gene:Solyc06g083130.4
- gene:Solyc01g010910.2
- gene:Solyc07g007800.3
- gene:Solyc12g056840.2
- gene:Solyc03g097170.3
- gene:Solyc11g072790.2
- gene:Solyc01g094750.4
- gene:Solyc12g044290.2
- gene:Solyc03g111510.3
- gene:Solyc12g009680.2
- gene:Solyc09g018020.3
- gene:Solyc11g032050.2
- gene:Solyc06g065670.4
- gene:Solyc12g089220.3
- gene:Solyc10g083140.1
- gene:Solyc01g099910.4
- gene:Solyc07g006870.4
- gene:Solyc09g010940.4
- gene:Solyc02g087960.3
- gene:Solyc11g069730.1
- gene:Solyc10g080690.2
- gene:Solyc04g081870.4
- gene:Solyc03g026070.4
- gene:Solyc08g080190.4
- gene:Solyc02g077720.4
- gene:Solyc08g077510.4
- gene:Solyc02g076670.3
- gene:Solyc09g014970.4
- gene:Solyc09g010860.4
- gene:Solyc02g071620.3
- gene:Solyc03g006150.2
- gene:Solyc08g005630.3
- gene:Solyc07g063910.4
- gene:Solyc03g117720.3
- gene:Solyc03g031940.4
- gene:Solyc12g044300.2
- gene:Solyc03g111690.4
- gene:Solyc04g074450.1
- gene:Solyc12g089230.2
- gene:Solyc02g092460.3
- gene:Solyc05g008090.3
- gene:Solyc12g096530.1
- gene:Solyc12g010590.3
- gene:Solyc09g011140.4
- gene:Solyc03g005900.4
- gene:Solyc06g075510.4
- gene:Solyc06g073190.3
- gene:Solyc06g066650.4
- gene:Solyc03g098200.4
- gene:Solyc10g080500.2
- gene:Solyc11g013130.2
- gene:Solyc03g096290.3
- gene:Solyc09g007480.3
- gene:Solyc02g083720.4
- gene:Solyc08g082620.3
- gene:Solyc08g043140.4
- gene:Solyc05g032690.2
- gene:Solyc06g054670.2
- gene:Solyc03g006250.2
- gene:Solyc02g081500.3
- gene:Solyc10g075050.2
- gene:Solyc01g111210.3
- gene:Solyc05g011980.4
- gene:Solyc06g073990.2
- gene:Solyc12g056200.2
- gene:Solyc02g084640.4
- gene:Solyc04g080750.4
- gene:Solyc09g011600.3
- gene:Solyc07g018250.1
- gene:Solyc02g088190.4
- gene:Solyc01g006000.3
- gene:Solyc09g082570.3
- gene:Solyc01g066520.3
- gene:Solyc04g082580.3
- gene:Solyc06g007930.3
- gene:Solyc12g096860.3
- gene:Solyc02g078670.3
- gene:Solyc01g102700.4
- gene:Solyc01g100770.2
- gene:Solyc06g062880.2
- gene:Solyc05g056000.3
- gene:Solyc06g051010.1
- gene:Solyc09g008200.4
- gene:Solyc08g083190.3
- gene:Solyc08g075020.3
- gene:Solyc07g006550.2
- gene:Solyc01g095150.3
- gene:Solyc05g051240.1
- gene:Solyc08g076720.4
- gene:Solyc01g090730.3
- gene:Solyc01g150152.1
- gene:Solyc04g011520.3
- gene:Solyc03g118640.3
- gene:Solyc05g032710.4
- gene:Solyc08g065360.3
- gene:Solyc09g019980.3
- gene:Solyc11g011380.2
- gene:Solyc10g150145.1
- gene:Solyc12g035190.2
- gene:Solyc02g076680.3
- gene:Solyc02g084710.3
- gene:Solyc03g112910.3
- gene:Solyc12g056930.2
- gene:Solyc02g065020.2
- gene:Solyc02g093210.3
- gene:Solyc01g087590.3
- gene:Solyc08g082250.3
- gene:Solyc05g005080.3
- gene:Solyc02g090960.1
- gene:Solyc03g120470.4
- gene:Solyc03g118880.3
- gene:Solyc07g042080.4
- gene:Solyc05g012590.4
- gene:Solyc11g013270.2
- gene:Solyc03g025600.3
- gene:Solyc01g100380.4
- gene:Solyc10g083670.3
- gene:Solyc12g014350.3
- gene:Solyc01g067730.3
- gene:Solyc03g033330.3
- gene:Solyc05g007270.4
- gene:Solyc08g077780.3
- gene:Solyc01g091630.3
- gene:Solyc11g040150.2
- gene:Solyc09g018670.3
- gene:Solyc01g101040.3
- gene:Solyc04g005540.3
- gene:Solyc06g060810.3
- gene:Solyc09g091470.3
- gene:Solyc07g039340.4
- gene:Solyc08g007970.3
- gene:Solyc02g065765.1
- gene:Solyc06g009190.4
- gene:Solyc10g078340.2
- gene:Solyc09g075890.3
- gene:Solyc11g067080.3
- gene:Solyc08g077680.3
- gene:Solyc01g058270.3
- gene:Solyc09g008280.2
- gene:Solyc02g078920.4
- gene:Solyc02g092790.3
- gene:Solyc01g005560.3
- gene:Solyc04g054910.4
- gene:Solyc11g069430.2
- gene:Solyc04g082590.3
- gene:Solyc04g072810.4
- gene:Solyc05g008770.3
- gene:Solyc04g078750.3
- gene:Solyc08g014130.3
- gene:Solyc05g056580.3
- gene:Solyc01g094640.4
- gene:Solyc12g095790.2
- gene:Solyc04g082510.3
- gene:Solyc02g089990.1
- gene:Solyc06g075550.3
- gene:Solyc09g061310.3
- gene:Solyc11g008910.2
- gene:Solyc10g045240.2
- gene:Solyc10g038130.3
- gene:Solyc01g091260.3
- gene:Solyc02g092000.3
- gene:Solyc10g054780.2
- gene:Solyc03g118020.3
- gene:Solyc09g009970.3
- gene:Solyc01g104720.3
- gene:Solyc07g017600.3
- gene:Solyc05g053470.3
- gene:Solyc04g081570.3
- gene:Solyc02g081030.4
- gene:Solyc04g082200.2
- gene:Solyc03g082580.3
- gene:Solyc01g104020.2
- gene:Solyc01g099520.3
- gene:Solyc08g074290.3
- gene:Solyc12g014360.2
- gene:Solyc08g079650.3
- gene:Solyc07g065890.3
- gene:Solyc04g008590.3
- gene:Solyc01g079720.3
- gene:Solyc11g051160.2
- gene:Solyc07g007550.3
- gene:Solyc08g079710.3
- gene:Solyc01g079535.1
- gene:Solyc07g018270.3
- gene:Solyc07g049300.3
- gene:Solyc09g065010.4
- gene:Solyc02g088390.4
- gene:Solyc10g008110.4
- gene:Solyc09g025270.3
- gene:Solyc09g011740.4
- gene:Solyc06g083070.3
- gene:Solyc07g049580.3
- gene:Solyc01g106780.3
- gene:Solyc11g069590.2
- gene:Solyc12g044230.2
- gene:Solyc04g063230.3
- gene:Solyc01g100940.2
- gene:Solyc06g069530.3
- gene:Solyc08g077240.3
- gene:Solyc04g014570.3
- gene:Solyc05g053720.4
- gene:Solyc01g099630.4
- gene:Solyc07g007820.3
- gene:Solyc06g083190.4
- gene:Solyc01g028900.3
- gene:Solyc06g083270.3
- gene:Solyc11g071620.3
- gene:Solyc09g075570.1
- gene:Solyc04g077470.3
- gene:Solyc11g011220.2
- gene:Solyc11g005150.3
- gene:Solyc03g095980.3
- gene:Solyc02g091500.1
- gene:Solyc09g098550.4
- gene:Solyc10g083570.3
- gene:Solyc09g075210.3
- gene:Solyc05g026240.3
- gene:Solyc05g009800.4
- gene:Solyc06g051270.3
- gene:Solyc09g089670.3
- gene:Solyc08g082170.4
- gene:Solyc08g065430.3
- gene:Solyc05g009820.4
- gene:Solyc09g090190.3
- gene:Solyc09g007630.3
- gene:Solyc05g005010.3
- gene:Solyc12g006540.2
- gene:Solyc01g067740.3
- gene:Solyc06g071910.3
- gene:Solyc07g005180.3
- gene:Solyc10g047650.3
- gene:Solyc03g098230.3
- gene:Solyc09g066470.4
- gene:Solyc04g081300.4
- gene:Solyc10g081510.2
- gene:Solyc08g082280.4
- gene:Solyc12g006930.2
- gene:Solyc03g123740.4
- gene:Solyc05g052510.4
- gene:Solyc10g080390.2
- gene:Solyc06g051720.3
- gene:Solyc10g086190.3
- gene:Solyc03g096800.4
- gene:Solyc09g090270.3
- gene:Solyc04g015830.3
- gene:Solyc03g114030.3
- gene:Solyc01g100320.3
- gene:Solyc02g094440.4
- gene:Solyc08g082820.4
- gene:Solyc08g006820.4
- gene:Solyc03g114730.3
- gene:Solyc09g008610.4
- gene:Solyc07g005390.3
- gene:Solyc07g062650.4
- gene:Solyc09g098240.4
- gene:Solyc01g150156.1
- gene:Solyc06g076970.3
- gene:Solyc10g085200.2
- gene:Solyc12g056640.2
- gene:Solyc01g096190.3
- gene:Solyc07g065700.4
- gene:Solyc06g007440.4
- gene:Solyc02g082840.3
- gene:Solyc01g111150.2
- gene:Solyc03g082600.4
- gene:Solyc09g013080.3
- gene:Solyc01g057770.3
- gene:Solyc04g049550.3
- gene:Solyc01g049890.3
- gene:Solyc05g052070.3
- gene:Solyc01g079610.3
- gene:Solyc07g008900.4
- gene:Solyc01g007860.3
- gene:Solyc10g078390.3
- gene:Solyc01g065510.3
- gene:Solyc03g044150.4
- gene:Solyc01g087210.3
- gene:Solyc03g118200.4
- gene:Solyc09g090040.3
- gene:Solyc01g106330.3
- gene:Solyc06g009270.3
- gene:Solyc12g008590.3
- gene:Solyc03g117020.4
- gene:Solyc06g049070.3
- gene:Solyc08g006870.4
- gene:Solyc01g087560.3
- gene:Solyc04g064810.4
- gene:Solyc07g063340.3
- gene:Solyc03g112950.4
- gene:Solyc08g021960.3
- gene:Solyc11g022540.3
- gene:Solyc01g100360.4
- gene:Solyc02g077560.3
- gene:Solyc11g005000.2
- gene:Solyc05g007150.4
- gene:Solyc02g091920.3
- gene:Solyc06g066330.3
- gene:Solyc10g074710.2
- gene:Solyc12g005860.2
- gene:Solyc10g083120.3
- gene:Solyc01g008330.4
- gene:Solyc01g102660.4
- gene:Solyc02g150146.1
- gene:Solyc09g092380.3
- gene:Solyc04g078700.3
- gene:Solyc03g005470.3
- gene:Solyc03g118040.3
- gene:Solyc07g053280.4
- gene:Solyc11g005330.2
- gene:Solyc03g111680.3
- gene:Solyc04g015270.3
- gene:Solyc06g066610.4
- gene:Solyc04g011400.3
- gene:Solyc09g009510.4
- gene:Solyc03g026040.4
- gene:Solyc05g025750.3
- gene:Solyc03g005730.4
- gene:Solyc01g109410.4
- gene:Solyc12g008630.2
- gene:Solyc08g061100.3
- gene:Solyc03g065340.3
- gene:Solyc07g062130.3
- gene:Solyc02g063070.3
- gene:Solyc08g075890.3
- gene:Solyc01g150160.1
- gene:Solyc03g005600.3
- gene:Solyc04g025870.4
- gene:Solyc02g094470.3
- gene:Solyc01g103510.4
- gene:Solyc12g055800.3
- gene:Solyc09g020110.3
- gene:Solyc03g123900.3
- gene:Solyc12g008360.2
- gene:Solyc01g065980.4
- gene:Solyc04g078510.4
- gene:Solyc05g014470.3
- gene:Solyc03g112870.3
- gene:Solyc07g045440.1
- gene:Solyc03g025290.3
- gene:Solyc03g098220.4
- gene:Solyc04g016520.3
- gene:Solyc04g005340.2
- gene:Solyc07g066100.3
- gene:Solyc01g058280.4
- gene:Solyc04g081490.3
- gene:Solyc09g075460.3
- gene:Solyc10g054880.3
- gene:Solyc01g007910.3
- gene:Solyc07g044840.3
- gene:Solyc02g093190.3
- gene:Solyc10g083630.2
- gene:Solyc01g091460.3
- gene:Solyc09g090200.4
- gene:Solyc11g008870.2
- gene:Solyc03g121590.3
- gene:Solyc01g108230.3
- gene:Solyc07g049450.3
- gene:Solyc02g072130.3
- gene:Solyc05g008200.4
- gene:Solyc01g100870.3
- gene:Solyc03g120710.2
- gene:Solyc10g084280.2
- gene:Solyc07g007680.4
- gene:Solyc01g106210.3
- gene:Solyc03g005270.3
- gene:Solyc02g091880.4
- gene:Solyc08g015860.3
- gene:Solyc04g049450.3
- gene:Solyc05g056390.2
- gene:Solyc07g049730.3
- gene:Solyc08g013860.3
- gene:Solyc07g064880.4
- gene:Solyc03g033400.4
- gene:Solyc06g051210.3
- gene:Solyc07g026670.4
- gene:Solyc07g006790.3
- gene:Solyc11g011960.2
- gene:Solyc06g009650.3
- gene:Solyc04g007970.3
- gene:Solyc04g008660.4
- gene:Solyc01g011040.3
- gene:Solyc08g075690.3
- gene:Solyc11g028100.2
- gene:Solyc03g007740.3
- gene:Solyc10g054560.2
- gene:Solyc04g078610.4
- gene:Solyc11g066540.2
- gene:Solyc12g099660.2
- gene:Solyc02g021620.3
- gene:Solyc04g007610.3
- gene:Solyc04g150111.1
- gene:Solyc06g008040.3
- gene:Solyc03g058920.3
- gene:Solyc01g110120.3
- gene:Solyc04g007550.4
- gene:Solyc06g050590.3
- gene:Solyc04g071710.4
- gene:Solyc07g019460.3
- gene:Solyc09g091900.4
- gene:Solyc01g107150.3
- gene:Solyc02g071120.3
- gene:Solyc11g072450.2
- gene:Solyc08g005290.3
- gene:Solyc01g080240.4
- gene:Solyc01g098900.3
- gene:Solyc01g088020.3
- gene:Solyc03g112050.4
- gene:Solyc05g005750.3
- gene:Solyc02g085810.3
- gene:Solyc07g065650.2
- gene:Solyc10g006470.3
- gene:Solyc11g044880.3
- gene:Solyc12g009890.3
- gene:Solyc04g082160.4
- gene:Solyc06g034150.4
- gene:Solyc09g057910.3
- gene:Solyc08g077060.3
- gene:Solyc01g073740.4
- gene:Solyc11g005050.2
- gene:Solyc02g065550.4
- gene:Solyc01g096040.4
- gene:Solyc11g005220.2
- gene:Solyc07g041340.2
- gene:Solyc01g094880.3
- gene:Solyc07g043560.4
- gene:Solyc03g025610.3
- gene:Solyc08g005490.3
- gene:Solyc07g042910.4
- gene:Solyc07g005600.4
- gene:Solyc05g053810.3
- gene:Solyc03g116740.3
- gene:Solyc04g078130.4
- gene:Solyc12g089280.2
- gene:Solyc05g005190.3
- gene:Solyc03g095360.3
- gene:Solyc10g079070.2
- gene:Solyc10g054570.2
- gene:Solyc05g056130.4
- gene:Solyc02g082340.3
- gene:Solyc01g056520.3
- gene:Solyc12g056030.2
- gene:Solyc03g007810.3
- gene:Solyc11g008890.2
- gene:Solyc12g006973.1
- gene:Solyc00g500358.1
- gene:Solyc07g042890.3
- gene:Solyc05g026540.3
- gene:Solyc11g012900.3
- gene:Solyc08g067480.4
- gene:Solyc06g083830.4
- gene:Solyc07g022790.4
- gene:Solyc10g084050.2
- gene:Solyc06g011560.3
- gene:Solyc11g039650.2
- gene:Solyc07g006190.3
- gene:Solyc01g005330.3
- gene:Solyc08g081910.3
- gene:Solyc03g053080.3
- gene:Solyc04g082670.4
- gene:Solyc02g087760.3
- gene:Solyc05g052490.3
- gene:Solyc07g017430.3
- gene:Solyc05g012290.3
- gene:Solyc06g083310.3
- gene:Solyc01g104680.4
- gene:Solyc01g067750.3
- gene:Solyc10g074940.2
- gene:Solyc10g007390.3
- gene:Solyc06g051960.3
- gene:Solyc11g072240.2
- gene:Solyc04g071350.3
- gene:Solyc07g007810.3
- gene:Solyc06g065180.3
- gene:Solyc09g091750.3
- gene:Solyc04g014460.4
- gene:Solyc04g078590.3
- gene:Solyc06g054650.3
- gene:Solyc03g096930.4
- gene:Solyc07g048090.2
- gene:Solyc04g077020.3
- gene:Solyc11g042990.2
- gene:Solyc03g115630.3
- gene:Solyc06g083300.4
- gene:Solyc01g103220.3
- gene:Solyc06g073550.3
- gene:Solyc09g075760.4
- gene:Solyc08g044400.3
- gene:Solyc10g086510.2
- gene:Solyc07g066070.3
- gene:Solyc01g102410.3
- gene:Solyc12g008390.3
- gene:Solyc06g061150.3
- gene:Solyc01g103480.3
- gene:Solyc06g072600.3
- gene:Solyc01g011000.3
- gene:Solyc05g013130.3
- gene:Solyc04g050240.3
- gene:Solyc08g079090.4
- gene:Solyc12g044740.2
- gene:Solyc08g082710.3
- gene:Solyc09g011160.4
- gene:Solyc04g077160.1
- gene:Solyc07g022780.2
- gene:Solyc12g089340.2
- gene:Solyc11g012325.1
- gene:Solyc04g050510.3
- gene:Solyc01g094720.3
- gene:Solyc10g006760.3
- gene:Solyc05g055090.4
- gene:Solyc08g068210.3
- gene:Solyc01g107600.3
- gene:Solyc08g077690.3
- gene:Solyc01g079510.3
- gene:Solyc01g088480.3
- gene:Solyc03g120270.4
- gene:Solyc11g008340.3
- gene:Solyc01g081070.3
- gene:Solyc10g005960.1
- gene:Solyc04g049490.3
- gene:Solyc01g099350.3
- gene:Solyc09g065520.4
- gene:Solyc01g100350.3
- gene:Solyc06g062590.4
- gene:Solyc07g008950.4
- gene:Solyc04g049330.3
- gene:Solyc02g067460.3
- gene:Solyc11g068670.2
- gene:Solyc06g009970.3
- gene:Solyc05g009530.3
- gene:Solyc12g009560.2
- gene:Solyc03g031720.3
- gene:Solyc03g007120.3
- gene:Solyc09g010520.3
- gene:Solyc06g034100.4
- gene:Solyc01g094200.4
- gene:Solyc09g016940.4
- gene:Solyc01g097740.3
- gene:Solyc02g077410.3
- gene:Solyc03g097280.4
- gene:Solyc05g017860.3
- gene:Solyc02g072300.4
- gene:Solyc01g111760.4
- gene:Solyc04g047770.3
- gene:Solyc08g062670.3
- gene:Solyc05g009190.4
- gene:Solyc05g052140.3
- gene:Solyc03g117390.3
- gene:Solyc03g119480.4
- gene:Solyc06g076340.3
- gene:Solyc09g009780.4
- gene:Solyc09g009260.3
- gene:Solyc02g090130.4
- gene:Solyc01g080330.4
- gene:Solyc05g016030.3
- gene:Solyc11g072430.3
- gene:Solyc01g103690.4
- gene:Solyc01g056340.4
- gene:Solyc03g114060.3
- gene:Solyc06g005190.4
- gene:Solyc01g098000.3
- gene:Solyc01g111780.4
- gene:Solyc02g087330.3
- gene:Solyc07g007630.3
- gene:Solyc08g075310.4
- gene:Solyc01g104710.3
- gene:Solyc09g075850.3
- gene:Solyc12g043120.2
- gene:Solyc03g119780.4
- gene:Solyc06g011665.1
- gene:Solyc11g033288.1
- gene:Solyc05g056110.3
- gene:Solyc03g120200.2
- gene:Solyc05g046330.4
- gene:Solyc10g081460.2
- gene:Solyc04g071990.3
- gene:Solyc01g086750.4
- gene:Solyc03g120350.3
- gene:Solyc06g063310.2
- gene:Solyc02g063050.3
- gene:Solyc04g080050.4
- gene:Solyc07g066600.3
- gene:Solyc11g064790.2
- gene:Solyc02g082280.3
- gene:Solyc05g018520.3
- gene:Solyc10g080710.2
- gene:Solyc12g043000.3
- gene:Solyc03g007670.4
- gene:Solyc01g102580.3
- gene:Solyc04g047750.3
- gene:Solyc09g092390.2
- gene:Solyc08g062770.3
- gene:Solyc03g083140.3
- gene:Solyc04g076380.4
- gene:Solyc10g008140.3
- gene:Solyc08g062660.3
- gene:Solyc10g083800.2
- gene:Solyc08g076460.3
- gene:Solyc06g073780.4
- gene:Solyc02g085350.4
- gene:Solyc04g071120.3
- gene:Solyc01g095730.4
- gene:Solyc11g039950.3
- gene:Solyc01g094060.4
- gene:Solyc07g005810.3
- gene:Solyc09g018370.4
- gene:Solyc06g069020.4
- gene:Solyc02g086900.4
- gene:Solyc02g065580.3
- gene:Solyc02g088955.1
- gene:Solyc07g008340.4
- gene:Solyc06g034330.5
- gene:Solyc01g006040.3
- gene:Solyc01g009750.3
- gene:Solyc01g098780.3
- gene:Solyc01g008820.3
- gene:Solyc06g083660.4
- gene:Solyc09g092320.3
- gene:Solyc07g022770.1
- gene:Solyc11g006390.2
- gene:Solyc03g094080.4
- gene:Solyc06g072380.3
- gene:Solyc01g097600.2
- gene:Solyc01g104950.4
- gene:Solyc06g007540.3
- gene:Solyc03g043660.3
- gene:Solyc03g117180.3
- gene:Solyc05g014980.4
- gene:Solyc02g078000.2
- gene:Solyc10g086550.2
- gene:Solyc08g015690.4
- gene:Solyc03g111410.3
- gene:Solyc10g083720.3
- gene:Solyc11g039840.2
- gene:Solyc02g021360.3
- gene:Solyc01g109870.3
- gene:Solyc12g015740.2
- gene:Solyc09g082980.3
- gene:Solyc03g008010.3
- gene:Solyc02g030243.1
- gene:Solyc11g043130.2
- gene:Solyc03g005050.3
- gene:Solyc11g011470.2
- gene:Solyc07g008450.3
- gene:Solyc01g105100.3
- gene:Solyc06g073330.4
- gene:Solyc01g006880.4
- gene:Solyc03g007100.3
- gene:Solyc11g070030.2
- gene:Solyc08g061130.3
- gene:Solyc10g007350.4
- gene:Solyc10g084140.2
- gene:Solyc10g006090.4
- gene:Solyc01g111880.4
- gene:Solyc04g081240.2
- gene:Solyc12g042990.3
- gene:Solyc10g054080.3
